iLF82_1304: Transport Inner Membrane
Organism: Escherichia coli LF82
8 reactions and 6 genes.

1. Tartrate facilitated transport periplasm
   L-tartrate [periplasm] <=> L-tartrate [cytosol]

2. Aminoimidazole riboside facilitated transport periplasm
   Aminoimidazole-riboside [periplasm] <=> Aminoimidazole-riboside [cytosol]

3. L cystine uptake via ABC system periplasm, EC 3.6.3.21
   ATP [cytosol] + L Cystine [periplasm] + H2O [cytosol] => ADP [cytosol] + L Cystine [cytosol] + H+ [cytosol] + Phosphate [cytosol]

4. (S)-Propane-1,2-diol facilitated transport (periplasm)
   (S)-Propane-1,2-diol [periplasm] <=> (S)-Propane-1,2-diol [cytosol]
   Genes: LF82_330

5. 4 hydroxyphenylacetate transport in via proton symport periplasm
   4-Hydroxyphenylacetate [periplasm] + H+ [periplasm] => 4-Hydroxyphenylacetate [cytosol] + H+ [cytosol]
   Genes: yfaV [LF82_3042]

6. Oxaloacetate transport via proton symport 2 H  periplasm
   2 H+ [periplasm] + Oxaloacetate [periplasm] => 2 H+ [cytosol] + Oxaloacetate [cytosol]
   Genes: dctA [LF82_0447]

7. Cellobiose transport via PEPPyr  periplasm
   Cellobiose [periplasm] + Phosphoenolpyruvate [cytosol] => Cellobiose 6 phosphate [cytosol] + Pyruvate [cytosol]
   Genes: LF82_255 and LF82_256 and LF82_257

8. Salicin transport via PEPPyr  periplasm
   Phosphoenolpyruvate [cytosol] + Salicin [periplasm] => Pyruvate [cytosol] + Salicin 6-phosphate [cytosol]
   Genes: LF82_255 and LF82_256 and LF82_257